Generating Gene Ontology-Disease Inferences to Explore Mechanisms of Human Disease at the Comparative Toxicogenomics Database
Generating Gene Ontology-Disease Inferences to Explore Mechanisms of Human Disease at the Comparative Toxicogenomics Database. Allan Peter Davis, et al. PLoS One. 2016;11(5):e0155530. PMC4865041, Fig 7

(A) Leprosy and multiple myeloma (MM) are both treated by the drug thalidomide, but the diseases do not currently share any genes in CTD. CTD’s Set Analyzer tool can be used to determine whether the disease-specific gene sets function in a common pathway by: selecting “Genes” (top arrowhead), entering the non-overlapping 43 gene symbols for the two diseases, and then selecting “common gene-gene interactions” (bottom arrowhead). (B) The resulting interaction network can be customized as a graph using the “Pathway View” icon; genes are displayed as circles and their genetic interactions are represented as gray lines. Here, the graph reveals that one leprosy-specific gene (PARK2; red circle) physically interacts with four MM-specific genes (BCL2, BCL2L1, MCL1, and PRAME; green circles with orange borders). Note: for simplicity, only the relevant genes are shown in the interaction network. (C) Leveraging the curated chemical-gene interactions found on CTD’s page for “Thalidomide” (upper right-hand screenshot) reveals that the drug decreases the expression (blue arrows) of three of the genes (BCL2, BCL2L1, and MCL1) that interact with the leprosy-specific PARK2.

Possible Homo sapiens genes, matched automatically to the figure's text: SET, IDS, BCL2, BCL2L1, BNIP3, CDKN2A, CCND1, MCL1, PRAME, PARP1, PACRG, CD86
